Haecon_GEMv05: Beta oxidation of odd-chain fatty acids (peroxisomal)
Organism: Haemonchus contortus
1 reaction.

1. MAR03056
   10 CoA + 10 FAD + 10 H2O + 10 NAD+ + tricosanoyl-CoA => 10 acetyl-CoA + 10 FADH2 + 10 H+ + 10 NADH + propanoyl-CoA  (peroxisome)
   Evidence: PMID 16756494